# Active Mineralocorticoid receptor (Mineralocorticoid receptor, NR3C2, UniProt P08235)

Organism: Homo sapiens
Copies in the complex: 2

## Function
Receptor for both mineralocorticoids (MC) such as aldosterone and glucocorticoids (GC) such as corticosterone or cortisol. Binds to mineralocorticoid response elements (MRE) and transactivates target genes. The effect of MC is to increase ion and water transport and thus raise extracellular fluid volume and blood pressure and lower potassium levels

## Regulation
Aldosterone activates (+) Active Mineralocorticoid receptor